26-hydroxycholesterol (Homo sapiens): relations recorded in Recon X
These relations were computed from reaction records, so a cited paper may support only one of the underlying steps.

26-hydroxycholesterol is produced from 7alpha-hydroxycholest-4-en-3-one; cholesterol [PMID 1708392, 10428977].
26-hydroxycholesterol is used to produce 7alpha,26-dihydroxycholesterol [PMID 9802883, 10588945, 11067870, 11181760, 11454857]; 7alpha-hydroxycholest-4-en-3-one.